Ligand: Takinib
Type: synthetic organic

Targets:
CDC like kinase 2 [CLK2] (inhibitor, inhibition; pIC50 6.4; human; PMID 28820959)
interleukin 1 receptor associated kinase 1 [IRAK1] (inhibitor, inhibition; pIC50 6.4; human; PMID 28820959)
interleukin 1 receptor associated kinase 4 [IRAK4] (inhibitor, inhibition; pIC50 6.9; human; PMID 28820959)
mitogen-activated protein kinase kinase kinase 7 [MAP3K7] (inhibitor, inhibition, selective; pIC50 8.0; human; PMID 28820959)